Type: complex
Organism: Homo sapiens

Targets:
1. [this complex] down-regulates CRHR1 (indirect). PMID 33536967
2. [this complex] down-regulates CRHR2 (indirect). PMID 33536967
3. [this complex] down-regulates Excitatory_synaptic_transmission (phenotype) (indirect). PMID 18790874
4. [this complex] up-regulates the quantity of chloride (small molecule) by relocalization. PMID 18790874

Regulator: GABA-A (a4-b1-g2) receptor
Identifier: SIGNOR-C333
Members: GABRB1, GABRG2, GABRA4